Inositol 1,4,5-Trisphosphate
Cavia porcellus, Comparative Toxicogenomics Database, MeSH D015544

Interactions in context:
- CXCL1 protein results in increased abundance of Inositol 1,4,5-Trisphosphate (PMID 9430702)
- TAC1 protein results in increased abundance of Inositol 1,4,5-Trisphosphate (PMID 20736509)
